Reaction: GDP + Fuc-3'-isoLM1 = GDP-L-fucose + 3'-isoLM1
Not balanced or not checked.

The same reaction in each source database:
- KEGG: GDP-L-fucose + 3'-isoLM1 <=> GDP + Fuc-3'-isoLM1

Names: 3-galactosyl-N-acetylglucosaminide 4-alpha-L-fucosyltransferase
EC numbers: 2.4.1.65 (3-galactosyl-N-acetylglucosaminide 4-alpha-L-fucosyltransferase)
Source identifiers: KEGG R06165
MetaNetX MNXR110044
